Olfr1054 (MGI:MGI:3030888)
Organism: Mus musculus
Type: Gene Ontology causal activity model

Annotated activities:
- Or8k22 acts causally upstream of or within sensory perception of smell [sequence alignment: PMID 14611657]
- Or8k22 acts causally upstream of or within G protein-coupled receptor signaling pathway [sequence alignment: PMID 14611657]
- Or8k22 has olfactory receptor activity [sequence alignment: PMID 14611657]
Other statements:
- Or8k22 (located in membrane) [sequence alignment: PMID 14611657]